MNXR114762: reaction in the MetaNetX namespace

Reaction: dTDP-3-methyl-4-oxo-alpha-D-ribopyranose (MNXM164742) = dTDP-madurosamine (MNXM167671)
Not balanced or not checked.
Compounds:
- dTDP-3-methyl-4-oxo-alpha-D-ribopyranose (MNXM164742; keggC:C21362), C16H24N2O15P2, charge 0, SMILES CC1=CN([C@H]2C[C@H](O)[C@@H](COP(=O)(O)OP(=O)(O)O[C@H]3OCC(=O)[C@@](C)(O)[C@H]3O)O2)C(=O)NC1=O
- dTDP-madurosamine (MNXM167671; keggC:C21363), C16H27N3O14P2, charge 0, SMILES CC1=CN([C@H]2C[C@H](O)[C@@H](COP(=O)(O)OP(=O)(O)O[C@H]3OC[C@@H](N)[C@@](C)(O)[C@H]3O)O2)C(=O)NC1=O

The same reaction in each source database:
- KEGG R11467: dTDP-3-methyl-4-oxo-alpha-D-ribopyranose <=> dTDP-madurosamine
